Organism: Pseudomonas aeruginosa PAO1
General function: signal transduction
Specific function: catalytic activity, signal transducer activity

Protein: SiaA (siaA, PA0172)